Pathway figure: Canonical and non‐canonical TGF‐B signaling
Paper: TGF‐β signaling in liver metastasis. Dieuwke L Marvin, et al. Clin Transl Med. 2020 Nov;10(7):e160. PMC7701955, F2
Automatic matches of the figure's words to Homo sapiens gene names (unchecked): SMAD2, SMAD3, TRAF6, TRAF4, RHOA, CDC42, SMAD4, PAK2, SMURF1, SMAD7, MTOR, CD4, FOXP3, FAS, BIK, SOX9, YAP1, NOX4

Caption: Canonical and non‐canonical TGF‐β signaling. Transforming growth factor (TGF)‐β ligands initially bind to TGF‐β receptor(TβR)II, and thereafter recruit TβRI. A heteromeric TGF‐β receptor complex is formed in which the TβRII kinase transphosphorylates TβRI. A, In canonical TGF‐β signaling, intracellular effectors mothers against decapentaplegic homolog (SMAD)2 and SMAD3 are phosphorylated by TβRI, which thereafter can bind to SMAD4. This complex translocates into the nucleus, and together with other co‐factors, regulates the expression of TGF‐β target genes in a context dependent manner. A negative feedback loop is created through induced expression of inhibitory SMAD7, which by partnering with Smad ubiquitination regulatory factor(SMURF) E3 ubiquitin ligases, targets the TβRI for ubiquitin‐mediated degradation. B, Non‐canonical TGF‐β signaling includes multiple different signaling pathways that are not unique for TGF‐β signaling, an overview is given in this figure. TGF‐β can elicit different responses in different cell types, depending on the cellular context. In tumor cells, TGF‐β/SMAD pathway can induce cytostatic effects through upregulation of cell cycle arrest and apoptosis genes. Pro‐tumorigenic effects of TGF‐β occur through SMAD‐dependent upregulation of EMT transcription factors and also non‐canonical signaling play a role. In hepatic and stellate cells, TGF‐β can induce cytostatic effects, but also differentiation and regeneration. During injury, TGF‐β signaling promotes fibrosis through e.g. matrix deposition and stimulating EMT. In immune cells, TGF‐β dampens immune responses. Cytotoxic effects of CD8+ T cells and natural killer (NK) cells are repressed, while regulatory CD4+ T cells and (immune suppressive) macrophages are promoted
